Hydrogen sulfide biosynthesis in Psychrobacter arcticus (strain DSM 17307 / VKM B-2377 / 273-4)

Class: Sulfur metabolism

Sub-pathway: sulfite from sulfate
Step 1 of 3: Sulfate adenylyltransferase, gene sat (Psyc_1069), UniProt Q4FST7, EC 2.7.7.4
  sulfate + ATP + H(+) = adenosine 5'-phosphosulfate + diphosphate [RHEA:18133]
  Evidence for the pathway: by sequence model
